Combined overview of all qualitative Wnt (sub-)models found within the 19 Wnt simulation studies
Relating simulation studies by provenance—Developing a family of Wnt signaling models. Kai Budde, et al. PLoS Comput Biol. 2021 Aug;17(8):e1009227. PMC8407594, F1

Depicted are the components (species, compartments, and reactions) of the canonical Wnt signaling pathway (a) and its crosstalk with other signaling pathways (b) found within the 19 Wnt simulation studies. Note that the overview is a simplified and condensed representation. Interactions are simplified and some components of the submodels that do not directly affect the Wnt signaling pathway are omitted. Activated/phosphorylated proteins are indicated by (*). Inactive/unphosphorylated states of proteins have been omitted when possible. Submodels involving membrane-mediated processes, such as receptor/ligand interactions, destruction complex recruitment and endocytosis [, , , ], or cadherin-mediated cell adhesion [, , ] are incorporated in (a). Submodels involving crosstalk with ERK/FGF/PI3K/Akt [, , ], Notch [, , ], and ROS/Dvl-mediated pathways [, ] are shown in the lower panels of (b), respectively.

Candidate Homo sapiens genes, from OCR of the figure and alias matching: EGF, AXIN2, EGFR, LRP6, DUSP6, GSK3B, APC, DLL1, DKK1, HES7, LFNG, NKD1, SOX17
Candidate Mus musculus genes, from OCR of the figure and alias matching: Egf, ras, Axin2, Egfr, Lrp6, Dusp6, Gsk3b, Apc, Dll1, Dkk1, Hes7, Lfng, Nkd1, Sox17
